Pathway: L-lysine biosynthesis via DAP pathway
Organism: Zymomonas mobilis subsp. mobilis (strain ATCC 31821 / ZM4 / CP4)

Class: Amino-acid biosynthesis

Sub-pathway: (S)-tetrahydrodipicolinate from L-aspartate
Step 3 of 4: 4-hydroxy-tetrahydrodipicolinate synthase, gene dapA (ZMO0720), UniProt Q5NPL6, EC 4.3.3.7
  L-aspartate 4-semialdehyde + pyruvate = (2S,4S)-4-hydroxy-2,3,4,5-tetrahydrodipicolinate + H2O + H(+) [RHEA:34171]
  Location: Cytoplasm
  Function: Catalyzes the condensation of (S)-aspartate-beta-semialdehyde [(S)-ASA] and pyruvate to 4-hydroxy-tetrahydrodipicolinate (HTPA).
  Evidence for the pathway: by sequence model
Step 4 of 4: 4-hydroxy-tetrahydrodipicolinate reductase, gene dapB (ZMO0707), UniProt Q5NPM9, EC 1.17.1.8
  (S)-2,3,4,5-tetrahydrodipicolinate + NAD(+) + H2O = (2S,4S)-4-hydroxy-2,3,4,5-tetrahydrodipicolinate + NADH + H(+) [RHEA:35323]
  (S)-2,3,4,5-tetrahydrodipicolinate + NADP(+) + H2O = (2S,4S)-4-hydroxy-2,3,4,5-tetrahydrodipicolinate + NADPH + H(+) [RHEA:35331]
  Location: Cytoplasm
  Function: Catalyzes the conversion of 4-hydroxy-tetrahydrodipicolinate (HTPA) to tetrahydrodipicolinate.
  Evidence for the pathway: by sequence model

Sub-pathway: LL-2,6-diaminopimelate from (S)-tetrahydrodipicolinate (succinylase route)
Step 1 of 3: 2,3,4,5-tetrahydropyridine-2,6-dicarboxylate N-succinyltransferase, gene dapD (ZMO0431), UniProt Q5NQF0, EC 2.3.1.117
  (S)-2,3,4,5-tetrahydrodipicolinate + succinyl-CoA + H2O = (S)-2-succinylamino-6-oxoheptanedioate + CoA [RHEA:17325]
  Location: Cytoplasm
  Evidence for the pathway: by sequence model
Step 3 of 3: Succinyl-diaminopimelate desuccinylase, gene dapE (ZMO1632), UniProt Q5NM04, EC 3.5.1.18
  N-succinyl-(2S,6S)-2,6-diaminopimelate + H2O = (2S,6S)-2,6-diaminopimelate + succinate [RHEA:22608]
  Cofactors: Zn(2+), Co(2+)
  Function: Catalyzes the hydrolysis of N-succinyl-L,L-diaminopimelic acid (SDAP), forming succinate and LL-2,6-diaminopimelate (DAP), an intermediate involved in the bacterial biosynthesis of lysine and meso-diaminopimelic acid, an essential component of bacterial cell walls.
  Evidence for the pathway: by sequence model

Sub-pathway: DL-2,6-diaminopimelate from LL-2,6-diaminopimelate
Step 1 of 1: Diaminopimelate epimerase, gene dapF (ZMO1072), UniProt Q5NNL4, EC 5.1.1.7
  (2S,6S)-2,6-diaminopimelate = meso-2,6-diaminopimelate [RHEA:15393]
  Location: Cytoplasm
  Function: Catalyzes the stereoinversion of LL-2,6-diaminopimelate (L,L-DAP) to meso-diaminopimelate (meso-DAP), a precursor of L-lysine and an essential component of the bacterial peptidoglycan.
  Evidence for the pathway: by sequence model

Sub-pathway: L-lysine from DL-2,6-diaminopimelate
Step 1 of 1: Diaminopimelate decarboxylase, gene lysA (ZMO1768), UniProt Q9Z661, EC 4.1.1.20
  meso-2,6-diaminopimelate + H(+) = L-lysine + CO2 [RHEA:15101]
  Cofactors: pyridoxal 5'-phosphate
  Evidence for the pathway: by sequence model
